M_trehalose_keto_mycolate_phosphate_2_cyclopropanated_rings (cpd16275) in ModelSEED biochemistry

formula C98H187O17P, charge -3, mass 1666.0

Formed in:
- Trehalose 6-phosphate + M_PPM_keto_mycolate__2_cyclopropanated_rings <=> M_Polyprenyl_mannose + M_trehalose_keto_mycolate_phosphate_2_cyclopropanated_rings (rxn11368)
Consumed in:
- M_trehalose_keto_mycolate_phosphate_2_cyclopropanated_rings <=> Phosphate + M_trehalose_keto_mycolate__2_cyclopropanated_rings (rxn11373)